# Saturnine Tremor
Organism: Homo sapiens
Source: DisGeNet, disease

Members (9):
- ACHE, ADORA2A, ADRB2, ATP7A, CHRM4, CYP2D6, HTR1A, SCN8A, TRH